Reactions of EC class 6.3.3 outside named pathways (BKMS-react)

1. 7,8-Diaminononanoate + CO2 <=> 8-Amino-7-(carboxyamino)nonanoate
   enzyme: dethiobiotin synthase (EC 6.3.3.3)
   note: natural substrates
   ids: 
2. 8-Amino-7-(carboxyamino)nonanoate + ATP <=> Dethiobiotin + ADP + Orthophosphate
   enzyme: dethiobiotin synthase (EC 6.3.3.3)
   note: natural substrates
   ids: 
3. ATP + Ni-sirohydrochlorin a,c-diamide + 3 reduced electron acceptor + H2O = ADP + phosphate + 15,173-seco-F430-173-acid + 3 electron acceptor
   enzyme: Ni-sirohydrochlorin a,c-diamide reductive cyclase (EC 6.3.3.7)
   note: natural substrates, generic
   ids: BRENDA BR52069
4. N2-(carboxyethyl)-L-arginine + ATP = AMP + diphosphate + deoxyamidinoproclavaminate
   enzyme: (carboxyethyl)arginine beta-lactam-synthase (EC 6.3.3.4)
   note: natural substrates
   ids: BRENDA BS355735